Reaction: 1,2-Diacyl-sn-glycerol(18:2(9Z,12Z)/16:0) + Phosphatidylethanolamine(22:6(4Z,7Z,10Z,13Z,16Z,19Z)/16:1(9Z)) = 1-22:6(4Z,7Z,10Z,13Z,16Z,19Z)-2-lysophosphatidylethanolamine + Triacylglycerol (18:2(9Z,12Z)/16:0/16:1(9Z))
Not balanced or not checked.
Compounds:
- 1,2-Diacyl-sn-glycerol(18:2(9Z,12Z)/16:0) (MNXM1091552; biggM:12dgr182n6160)
- Phosphatidylethanolamine(22:6(4Z,7Z,10Z,13Z,16Z,19Z)/16:1(9Z)) (MNXM1093913; biggM:pe226n31619Z)
- 1-22:6(4Z,7Z,10Z,13Z,16Z,19Z)-2-lysophosphatidylethanolamine (MNXM1091658; biggM:1agpe226)
- Triacylglycerol (18:2(9Z,12Z)/16:0/16:1(9Z)) (MNXM1094222; biggM:tag182n61601619Z)

The same reaction in each source database:
- BiGG: 1-22:6(4Z,7Z,10Z,13Z,16Z,19Z)-2-lysophosphatidylethanolamine + Triacylglycerol (18:2(9Z,12Z)/16:0/16:1(9Z)) = 1,2-Diacyl-sn-glycerol(18:2(9Z,12Z)/16:0) + Phosphatidylethanolamine(22:6(4Z,7Z,10Z,13Z,16Z,19Z)/16:1(9Z))

Names: Phospholipid: diacylglycerol acyltransferase (18:2(9Z,12Z)/16:0/16:1(9Z))

Source identifiers: BiGG PLDAGAT_LNA_PALM_HDE_PE_15_c
MetaNetX MNXR161577
